EC 3.5.1.56: N,N-dimethylformamidase

Class: Hydrolases (EC 3.-.-.-) > Acting on carbon-nitrogen bonds, other than peptide bonds (EC 3.5.-.-) > In linear amides (EC 3.5.1.-)
Reaction catalysed:
- N,N-dimethylformamide + H2O = dimethylamine + formate
Rhea reactions: N,N-dimethylformamide + H2O = dimethylamine + formate (RHEA:19517)
Comments:
- Also acts on N-ethylformamide and N-methylformamide and, more slowly, on N,N-diethylformamide, N,N-dimethylacetamide and unsubstituted acyl amides.

Swiss-Prot proteins (4 in 2 organisms):
- Alcaligenes sp: dmfA1 (Q9LCC1), dmfA2 (Q9LCC0)
- Paracoccus aminophilus: dmfA1 (C9DQ22), dmfA2 (C9DQ21)
